Highly sodium permeable postsynaptic acetylcholine nicotinic receptors

Organism: Homo sapiens
Source: Reactome R-HSA-629587; GO: chemical synaptic transmission (GO:0007268)

Nicotinic acetylcholne receptors that have low Ca2+ permeability allow the influx of Na+ which causes depolarization of the membrane initiating voltage dependent responses such as activation of voltage dependent opening of Ca2+ channels and thus eliciting an increase in Ca2+ and downstream signaling. These receptors could be found in both presynaptic and postsynaptic terminals.
References, PMID: 9110108

Part of: Presynaptic nicotinic acetylcholine receptors; Postsynaptic nicotinic acetylcholine receptors

Steps in order:

Step 1. Binding of acetylcholine to highly sodium permeable postsynaptic acetylcholine receptors
Inputs: Highly sodium permeable nicotinic acetylcholine receptors [plasma membrane] + AcCho [extracellular region]
Outputs: O-Acetylcholine bound to Acetylcholine receptor [plasma membrane]
Nicotinic acetylcholine receptors bind two molecules of ligand, acetylcholine, in the alpha beta interface in receptors containing heteromeric subunits or in the interface of 2 aplha subunits in receptors containing homomeric subunits.
Where:
  Highly sodium permeable nicotinic acetylcholine receptors = any of Acetylcholine Receptor alpha4(2)-beta2(3) subunits, Acetylcholine receptor alpha3(2)-beta4(3), Acetylcholine receptor alpha3-beta4
  Acetylcholine Receptor alpha4(2)-beta2(3) subunits = complex of 3 CHRNB2, 2 CHRNA4
  Acetylcholine receptor alpha3(2)-beta4(3) = complex of 3 CHRNB4, 2 CHRNA3
  Acetylcholine receptor alpha3-beta4 = complex of CHRNB4, CHRNA3, Delta, epsilon, gamma subunits of acetylcholine receptor
  Delta, epsilon, gamma subunits of acetylcholine receptor = any of CHRND, CHRNE, CHRNG
  AcCho = acetylcholine
  O-Acetylcholine bound to Acetylcholine receptor = complex of Highly sodium permeable nicotinic acetylcholine receptors, AcCho
References, PMID: 19059502
Followed by: step 2

Step 2. Activation of highly sodium permeable postsynaptic nicotinic acetylcholine receptors
Inputs: Na+ [extracellular region]
Outputs: Na+ [cytosol]
Catalyst: O-Acetylcholine bound to Acetylcholine receptor [plasma membrane], ligand-gated monoatomic ion channel activity
Nicotinic acetylcholine receptors containing aplha4(2) beta2 (3) and alpha3(2) beta4(3) are selectively highly Na+ permeable upon activation of these receptors by acetylcholine.
References, PMID: 8987816

Members (7): CHRNA3, CHRNA4, CHRNB2, CHRNB4, CHRND, CHRNE, CHRNG